(2E,5Z)-tetradecadienoyl-CoA + H2O = (3R)-hydroxy-(5Z)-tetradecenoyl-CoA
Rhea reaction RHEA:86595

Left side:
- (2E,5Z)-tetradecadienoyl-CoA [(2E,5Z)-tetradecadienoyl-CoA(4−)]: CHEBI:87701; formula C35H54N7O17P3S, charge -4; SMILES CCCCCCCC/C=C\C/C=C/C(=O)SCCNC(=O)CCNC(=O)[C@H](O)C(C)(C)COP(=O)([O-])OP(=O)([O-])OC[C@H]1O[C@@H](n2cnc3c(N)ncnc32)[C@H](O)[C@@H]1OP(=O)([O-])[O-]
- H2O [water]: CHEBI:15377; formula H2O, charge 0; SMILES O
Right side:
- (3R)-hydroxy-(5Z)-tetradecenoyl-CoA [(3R,5Z)-hydroxytetradec-5-enoyl-CoA(4−)]: CHEBI:235454; formula C35H56N7O18P3S, charge -4; SMILES CCCCCCCC/C=C\C[C@@H](O)CC(=O)SCCNC(=O)CCNC(=O)[C@H](O)C(C)(C)COP(=O)([O-])OP(=O)([O-])OC[C@H]1O[C@@H](n2cnc3c(N)ncnc32)[C@H](O)[C@@H]1OP(=O)([O-])[O-]
Reaction SMILES (left to right): CCCCCCCC/C=C\C/C=C/C(=O)SCCNC(=O)CCNC(=O)[C@H](O)C(C)(C)COP(=O)([O-])OP(=O)([O-])OC[C@H]1O[C@@H](N2C=NC3=C2N=CN=C3N)[C@H](O)[C@@H]1OP(=O)([O-])[O-].[H]O[H]>>CCCCCCCC/C=C\C[C@@H](O)CC(=O)SCCNC(=O)CCNC(=O)[C@H](O)C(C)(C)COP(=O)([O-])OP(=O)([O-])OC[C@H]1O[C@@H](N2C=NC3=C2N=CN=C3N)[C@H](O)[C@@H]1OP(=O)([O-])[O-]
Status: preliminary, chemically balanced.
Comment: Inferred from experimental evidence in parent RHEA:78931.
Specific form of: a long-chain (3R)-hydroxyacyl-CoA = a long-chain (2E)-enoyl-CoA + H2O (RHEA:78931)

Enzymes curated in Swiss-Prot (3 proteins, 3 organisms):
- Homo sapiens (Human): HSD17B4, Peroxisomal multifunctional enzyme type 2 (P51659; physiological direction left-to-right; curator inference; PMID:15060085)
- Mus musculus (Mouse): Hsd17b4, Peroxisomal multifunctional enzyme type 2 (P51660; physiological direction left-to-right; by similarity)
- Rattus norvegicus (Rat): Hsd17b4, Peroxisomal multifunctional enzyme type 2 (P97852; physiological direction left-to-right; by similarity)

Literature: PMID:35951481
